Organism: Exiguobacterium artemiae (strain DSM 17290 / CCUG 55495 / CIP 109462 / JCM 13490 / 255-15) (Exiguobacterium sibiricum)

Member: 8-amino-7-oxononanoate synthase, gene Exig_1033, UniProt B1YMC6, EC 2.3.1.47
  6-carboxyhexanoyl-[ACP] + L-alanine + H(+) = (8S)-8-amino-7-oxononanoate + holo-[ACP] + CO2 [RHEA:42288]
  Cofactors: pyridoxal 5'-phosphate

Pathway: biotin biosynthesis (cofactor biosynthesis) in Exiguobacterium artemiae (strain DSM 17290 / CCUG 55495 / CIP 109462 / JCM 13490 / 255-15) (Exiguobacterium sibiricum).
